A KEGG ortholog group

Pathways
* Protein export (map03060)

Functional classification
* KEGG Orthology (KO) > Brite Hierarchies > Protein families: genetic information processing > Membrane trafficking
* KEGG Orthology (KO) > Brite Hierarchies > Protein families: signaling and cellular processes > Transporters
* Membrane trafficking > Endoplasmic reticulum (ER) - Golgi transport > Retrieval pathways > Golgi to ER traffic proteins (GET)
* Transporters > Other transporters > Primary active transporters

The ortholog described above: tail-anchored protein insertion receptor
KEGG ortholog K22384
Symbol: GET1, WRB

Genes in model organisms
* Homo sapiens (human): GET1
* Mus musculus (house mouse): Get1
* Drosophila melanogaster (fruit fly): CG32022
* Saccharomyces cerevisiae (budding yeast): GET1
* Arabidopsis thaliana (thale cress): AT4G16444
* Rattus norvegicus (rat): Get1
* Danio rerio (zebrafish): get1
* Schizosaccharomyces pombe (fission yeast): get1
* Oryza sativa japonica (Japanese rice): 4340400

Cross-references
* TC: 3.A.19 3.A.21

References
* Vilardi F et al. WRB is the receptor for TRC40/Asna1-mediated insertion of tail-anchored proteins into the ER membrane. J Cell Sci 124:1301-7 (2011) doi:10.1242/jcs.084277
* Schuldiner M et al. The GET complex mediates insertion of tail-anchored proteins into the ER membrane. Cell 134:634-45 (2008) doi:10.1016/j.cell.2008.06.025
